MNXR165995: sEH

Reaction: an ethanediol = an epoxide + H2O
Mass and charge balanced.
EC numbers: 3.3.2.10 (soluble epoxide hydrolase)

The same reaction in each source database:
- Rhea 19037: an epoxide + H2O = an ethanediol
- ModelSEED rxn18021 (sEH; 3.3.2.10-RXN.c; arene-oxide hydratase (ambiguous); aryl epoxide hydrase (ambiguous); epoxide hydrase (ambiguous); epoxide hydratase (ambiguous); epoxide hydrolase; soluble epoxide hydrolase; trans-stilbene oxide hydrolase): H2O + epoxides = glycols
